# SLITRK1
Organism: Homo sapiens
Protein name: SLIT and NTRK-like protein 1

Receptors in cell-cell communication lists:
1. PTPRD (Receptor-type tyrosine-protein phosphatase delta): listed by CellChatDB v2, CellPhoneDB v5, Cellinker (via LIANA), ConnectomeDB2025, LIANA consensus, NicheNet v2, OmniPath ligrecextra, connectomeDB2020; SLITRK signalling; secreted signaling; Signaling by SLIT and NTRK-like protein; ligand-receptor; plasma membrane ligand; PMID 30648269, 30822649, 29100073, 34966732, 23345436, 32589946, 25394468
2. PTPRS (Receptor-type tyrosine-protein phosphatase S): listed by CellChatDB v2, CellPhoneDB v5, Cellinker (via LIANA), ConnectomeDB2025, LIANA consensus, NicheNet v2, OmniPath ligrecextra, connectomeDB2020; SLITRK signalling; secreted signaling; Signaling by SLIT and NTRK-like protein; ligand-receptor; plasma membrane ligand; PMID 30648269, 30822649, 29100073, 34966732, 23345436, 29934346, 32589946
3. ENPEP (Glutamyl aminopeptidase): listed by Cellinker (via LIANA), LIANA consensus, NicheNet v2
4. TNFRSF11B (Tumor necrosis factor receptor superfamily member 11B): listed by Cellinker (via LIANA), LIANA consensus, NicheNet v2